hsa-miR-6858-5p
Homo sapiens, miRTarBase

Content: experimentally tested microRNA to target interactions; genes are those of the organism named

Weak evidence from HITS-CLIP, PMID 19536157 (3):
ALDH1A3 NPVF TNS1

Weak evidence from HITS-CLIP, PMID 23313552 (3):
- ALG14 (ALG14 UDP-N-acetylglucosaminyltransferase subunit)
- FLOT2 (flotillin 2)
- SLCO3A1 (solute carrier organic anion transporter family member 3A1)

Weak evidence from HITS-CLIP, PMID 23824327 (6):
- ANKS6 (ankyrin repeat and sterile alpha motif domain containing 6)
- CACNA1B (calcium voltage-gated channel subunit alpha1 B)
- CHCHD5 (coiled-coil-helix-coiled-coil-helix domain containing 5)
- CLDN1 (claudin 1)
- HMGCS1 (3-hydroxy-3-methylglutaryl-CoA synthase 1)
- NMNAT2 (nicotinamide nucleotide adenylyltransferase 2)

Weak evidence from HITS-CLIP, PMID 27418678 (4):
- H4C3 (H4 clustered histone 3)
- TRMT10C (tRNA methyltransferase 10C, mitochondrial RNase P subunit)
- ADAM12 (ADAM metallopeptidase domain 12)
- PLSCR1 (phospholipid scramblase 1)

Weak evidence from PAR-CLIP, PMID 20371350 (9):
- CELSR2 (cadherin EGF LAG seven-pass G-type receptor 2)
- CKAP2L (cytoskeleton associated protein 2L)
- EIF1 (eukaryotic translation initiation factor 1)
- IGFBP5 (insulin like growth factor binding protein 5)
- LMNB1 (lamin B1)
- METTL21A (methyltransferase 21A, HSPA lysine)
- PIGP (phosphatidylinositol glycan anchor biosynthesis class P)
- TMBIM4 (transmembrane BAX inhibitor motif containing 4)
- ZNF85 (zinc finger protein 85)

Weak evidence from PAR-CLIP, PMID 21572407 (2):
- RAD18 (RAD18 E3 ubiquitin protein ligase)
- KMT2D (lysine methyltransferase 2D)

Weak evidence from PAR-CLIP, PMID 22012620 (3):
- TRIM71 (tripartite motif containing 71)
- IL17REL (interleukin 17 receptor E like)
- EDA2R (ectodysplasin A2 receptor)

Weak evidence from PAR-CLIP, PMID 22100165 (23):
AIRIM VNN1 SYNCRIP PGRMC2 SH3TC2 IHH KLHL11 CAMK2N1 CSKMT CTIF FEM1C SLCO4C1 ZMAT3 CLIC4 RRP8 EMX1 PDE3A RASD2 KDM6A TMEM50A APBB2 TCEANC ELP2

Weak evidence from PAR-CLIP, PMID 22291592 (1):
- SLC23A1 (solute carrier family 23 member 1)

Weak evidence from PAR-CLIP, PMID 23446348 (1):
- ZNF117 (zinc finger protein 117)

Weak evidence from PAR-CLIP, PMID 23592263 (46):
- ACSF2 (acyl-CoA synthetase family member 2)
- AK2 (adenylate kinase 2)
- ANKRD13B (ankyrin repeat domain 13B)
- BCL2L1 (BCL2 like 1)
- BSCL2 (BSCL2 lipid droplet biogenesis associated, seipin)
- C1RL (complement C1r subcomponent like)
- CDKN1A (cyclin dependent kinase inhibitor 1A)
- DDX3X (DEAD-box helicase 3 X-linked)
- EN2 (engrailed homeobox 2)
- HAPSTR1 (HUWE1 associated protein modifying stress responses)
- HLA-DRA (major histocompatibility complex, class II, DR alpha)
- HMGB3 (high mobility group box 3)
- HOXB5 (homeobox B5)
- HOXC13 (homeobox C13)
- ILRUN (inflammation and lipid regulator with UBA-like and NBR1-like domains)
- IRAG1 (inositol 1,4,5-triphosphate receptor associated 1)
- LCE1A (late cornified envelope 1A)
- LNPEP (leucyl and cystinyl aminopeptidase)
- LRRC20 (leucine rich repeat containing 20)
- MAPK1 (mitogen-activated protein kinase 1)
- MLXIP (MLX interacting protein)
- OXR1 (oxidation resistance 1)
- PEDS1 (plasmanylethanolamine desaturase 1)
- PEDS1-UBE2V1 (PEDS1-UBE2V1 readthrough)
- PEG10 (paternally expressed 10)
- RAD50 (RAD50 double strand break repair protein)
- RUSF1 (RUS family member 1)
- SLC38A4 (solute carrier family 38 member 4)
- SLC7A1 (solute carrier family 7 member 1)
- SPOPL (speckle type BTB/POZ protein like)
- STX6 (syntaxin 6)
- TLE3 (TLE family member 3, transcriptional corepressor)
- TNPO2 (transportin 2)
- TOR1B (torsin family 1 member B)
- TRIR (telomerase RNA component interacting RNase)
- TSC22D1 (TSC22 domain family member 1)
- TXLNA (taxilin alpha)
- UBE2V1 (ubiquitin conjugating enzyme E2 V1)
- UNC119B (unc-119 lipid binding chaperone B)
- WIPF2 (WAS/WASL interacting protein family member 2)
- WNT7B (Wnt family member 7B)
- XPOT (exportin for tRNA)
- XRCC3 (X-ray repair cross complementing 3)
- ZNF426 (zinc finger protein 426)
- ZNF507 (zinc finger protein 507)
- ZNF99 (zinc finger protein 99)

Weak evidence from PAR-CLIP, PMID 24398324 (4):
ZCCHC3, CDC50B, REXO1, NCOA3

Weak evidence from PAR-CLIP, PMID 26701625 (23):
SEC16A, S100A16, NFIC, PDLIM5, PRRC2B, NECTIN1, LMNB2, ATXN1L, PLK1, ESYT1, PLD3, SLC25A22, WDTC1, QSOX1, RPL13A, CCNB1IP1, NLGN2, SPRY4, SF1, NHERF1, ELF3, PPP1R9B, ZC3H4

Weak evidence from PAR-CLIP, PMID 27292025 (3):
GAPVD1, MYBL2, STC2
